Metabolic redistribution in Synechococcus sp
Engineering Limonene and Bisabolene Production in Wild Type and a Glycogen-Deficient Mutant of Synechococcus sp. PCC 7002. Fiona K. Davies, et al. Front Bioeng Biotechnol. 2014;2:21. PMC4126464, F10

Metabolic redistribution in Synechococcus sp. PCC 7002 upon simultaneous blocks to protein and carbohydrate sinks. Protein (amino acids), carbohydrates (mainly glycogen), and lipids represent the major metabolic sinks in Synechococcus sp. PCC 7002. When metabolic flux to glycogen and amino acids were simultaneously blocked, through inactivation of ΔglgC and elimination of nitrogen from the culture medium (red crosses), a suite of organic acids were secreted from the cell as overflow metabolites from central metabolism (red boxes). There is potential to redirect these spill-over intermediates toward biotechnologically relevant pathways to increase yields of engineered products, such as limonene and α-bisabolene via the terpenoid biosynthetic pathway.

Possible Homo sapiens genes, matched automatically to the figure's text: KLHL27, CIT, MAL
